Participants:
- a 2'-deoxyguanosine in DNA: GENERIC:11367; reactive part dGMP residue (CHEBI:85445)
- NAD(+) [NAD(1−)]: CHEBI:57540; formula C21H26N7O14P2, charge -1; SMILES NC(=O)c1ccc[n+]([C@@H]2O[C@H](COP(=O)([O-])OP(=O)([O-])OC[C@H]3O[C@@H](n4cnc5c(N)ncnc54)[C@H](O)[C@@H]3O)[C@@H](O)[C@H]2O)c1
- an N(2)-(ADP-L-ribosyl)-2'-deoxyguanosine in DNA: GENERIC:18062; reactive part N(2)-(ADP-D-ribosyl)-dGMP residue (CHEBI:142722)
- nicotinamide: CHEBI:17154; formula C6H6N2O, charge 0; SMILES NC(=O)c1cccnc1
- H(+) [hydron]: CHEBI:15378; formula H, charge 1; SMILES [H+]
Reaction SMILES (left to right): *O[C@H]1C[C@H](N2C=NC3=C2N=C(N)NC3=O)O[C@@H]1COP(*)(=O)[O-].NC(=O)C1=CC=C[N+]([C@@H]2O[C@H](COP(=O)([O-])OP(=O)([O-])OC[C@H]3O[C@@H](N4C=NC5=C4N=CN=C5N)[C@H](O)[C@@H]3O)[C@@H](O)[C@H]2O)=C1>>*O[C@H]1C[C@H](N2C=NC3=C2N=C(NC2O[C@H](COP(=O)([O-])OP(=O)([O-])OC[C@H]4O[C@@H](N5C=NC6=C5N=CN=C6N)[C@H](O)[C@@H]4O)[C@@H](O)[C@H]2O)NC3=O)O[C@@H]1COP(*)(=O)[O-].NC(=O)C1=CC=CN=C1.[H+]
Status: approved, chemically balanced.

Enzymes curated in Swiss-Prot (3 proteins, 3 organisms):
- Pieris rapae (Small white butterfly) (Artogeia rapae): Pierisin (Q9U8Q4; experimental; PMID:11592983)
- Streptomyces coelicolor (strain ATCC BAA-471 / A3(2) / M145): SCO5461, Guanine-specific ADP-ribosyl transferase (Q9L1E4; experimental; PMID:23212047)
- Pieris brassicae (White butterfly) (Large white butterfly): Pierisin (Q9GV36; by similarity)

Literature: PMID:11592983, PMID:23212047

These participants make up RHEA:71807: a 2'-deoxyguanosine in DNA + NAD(+) = an N(2)-(ADP-L-ribosyl)-2'-deoxyguanosine in DNA + nicotinamide + H(+)
